# Damage-control phosphatase ARMT1 (gene ARMT1, UniProt Q6AYT5, HMDBP13147); also called Acidic residue methyltransferase 1, Protein-glutamate O-methyltransferase, Sugar phosphate phosphatase ARMT1

Organism: Rattus norvegicus
EC: 3.1.3.-, 2.1.1.-
Specific function: Metal-dependent phosphatase that shows phosphatase activity against several substrates, including fructose-1-phosphate and fructose-6-phosphate (By similarity). Its preference for fructose-1-phosphate, a strong glycating agent that causes DNA damage rather than a canonical yeast metabolite, suggests a damage-control function in hexose phosphate metabolism (By similarity). Has also been shown to have O-methyltransferase activity that methylates glutamate residues of target proteins to form gamma-glutamyl methyl ester residues (By similarity). Possibly methylates PCNA, suggesting it is involved in the DNA damage response (By similarity).
Domains: DUF89 (PF01937)

## Gene Ontology
Biological process: regulation of response to DNA damage stimulus; response to DNA damage stimulus; methylation
Molecular function: protein-glutamate O-methyltransferase activity; protein carboxyl O-methyltransferase activity; fructose-1-phosphatase activity; fructose 6-phosphate aldolase activity; metal ion binding; S-adenosylmethionine-dependent methyltransferase activity; phosphatase activity; enzyme binding

## References
PMID 15489334, PMID 22673903